TMEM51 (transmembrane protein 51)
Signalling relations curated in SPIKE. Organism: Homo sapiens.

Interacts with: MRPL12 (Y2H) [PMID 16169070, 17145710]